MNXR166702: reaction in the MetaNetX namespace

Reaction: oxidized [electron-transfer flavoprotein] + propanoyl-CoA = reduced [electron-transfer flavoprotein] + acryloyl-CoA
Not balanced or not checked.
Compounds:
- oxidized [electron-transfer flavoprotein] (MNXM1090203; rheaG:10685)
- propanoyl-CoA (MNXM1364266; chebi:57392), C24H36N7O17P3S, charge -4, SMILES CCC(=O)SCCNC(=O)CCNC(=O)[C@H](O)C(C)(C)COP(=O)([O-])OP(=O)([O-])OC[C@H]1O[C@@H](N2C=NC3=C2N=CN=C3N)[C@H](O)[C@@H]1OP(=O)([O-])[O-]
- reduced [electron-transfer flavoprotein] (MNXM1090204; rheaG:10686)
- acryloyl-CoA (MNXM1364005; chebi:57367), C24H34N7O17P3S, charge -4, SMILES C=CC(=O)SCCNC(=O)CCNC(=O)[C@H](O)C(C)(C)COP(=O)([O-])OP(=O)([O-])OC[C@H]1O[C@@H](N2C=NC3=C2N=CN=C3N)[C@H](O)[C@@H]1OP(=O)([O-])[O-]

The same reaction in each source database:
- Rhea 31287: propanoyl-CoA + oxidized [electron-transfer flavoprotein] + H(+) = acryloyl-CoA + reduced [electron-transfer flavoprotein]
